# H16_B1468 - Ralstonia

Organism: Ralstonia
Source: RegPrecise 3
Regulator type: Transcription factor
Genomes: Cupriavidus taiwanensis (4 genes); Ralstonia eutropha JMP134 (6 genes); Ralstonia metallidurans CH34 (3 genes); Ralstonia eutropha H16 (7 genes)
Most common sites: CACTGTACTCCCTGC-(10)-ATTTGTACACACCGG, AACTGAGCTTGCCCA-(10)-AACTGTATCCCTGCC, AACTGTTCTGCTTGC-(10)-CTTTGTACGCCTGCG, AACTGTGCTCTTGAA-(10)-GTCTGTACGCACCGC, AACTGAGCTTGCGCA-(10)-AACTGTACCCCTCCC, AACTGTACTCTTCCT-(10)-TTCTGTACGTCACGG

Regulated gene orthologs, most conserved first:
- fdhA2 (Putative formate dehydrogenase oxidoreductase protein): 4 of 4 genomes (RALTA_B1736, Reut_B4091, Rmet_1124, H16_B1471)
- cydA (Cytochrome bd ubiquinol oxidase, subunit I): 3 of 4 genomes (RALTA_B1725, Reut_B4101, H16_B1461)
- cydB (Cytochrome bd ubiquinol oxidase, subunit II): 3 of 4 genomes (RALTA_B1726, Reut_B4100, H16_B1462)
- fdhD2 (formate dehydrogenase family accessory protein FdhD): 3 of 4 genomes (Reut_B4092, Rmet_1125, H16_B1470)
- h16_B1468 (Transcriptional regulator, GntR family): 3 of 4 genomes (Reut_B4094, Rmet_1126, H16_B1468)
- moaA (molybdopterin biosynthesis protein): 2 of 4 genomes (RALTA_B1731, H16_B1466)
- moeA3 (Molybdopterin biosynthesis protein MoeA): 2 of 4 genomes (Reut_B4093, H16_B1469)

Regulator family: GntR/MocR
